Inorganic Ion Transport and Metabolism in Escherichia coli B str. REL606
Subsystem of iECB_1328, a genome-scale metabolic model of Escherichia coli B str. REL606. It holds 117 reactions and 79 genes.

- Silver [cytosol] + H+ [extracellular space] → Silver [extracellular space] + H+ [cytosol]. Silver transport out via proton antiport, encoded by cusC [ECB_00533] and ylcC [ECB_00534] and cusB [ECB_00535] and cusA [ECB_00536].
- 2 Aerobactin + FADH2 → 2 Aerobactin minus Fe3 + FAD + 2 Fe2+ + 2 H+ in the cytosol. Aerobactin reductase, no gene assigned.
- Aerobactin minus Fe3 [cytosol] + H+ [periplasm] → Aerobactin minus Fe3 [periplasm] + H+ [cytosol]. Aerobactin secretion (to periplasm), no gene assigned.
- Fe2+ [cytosol] + H+ [periplasm] → Fe2+ [periplasm] + H+ [cytosol]. Iron (Fe+2) transport out via proton antiport (periplasm), encoded by fieF [ECB_03800].
- ATP [cytosol] + Fe2+ [periplasm] + H2O [cytosol] → ADP [cytosol] + Fe2+ [cytosol] + H+ [cytosol] + Phosphate [cytosol]. Iron (II) transport via ABC system (periplasm), encoded by feoB [ECB_03261].
- Fe2+ [periplasm] + H+ [periplasm] → Fe2+ [cytosol] + H+ [cytosol]. Iron (II) transport in via proton symport (periplasm), encoded by mntH [ECB_02301].
- Fe2+ [periplasm] → Fe2+ [cytosol]. Iron (+2) transport in via permease (no H+), encoded by ygiE [ECB_02912].
- 4 Fe2+ + 4 H+ + O2 → 4 Iron (Fe3+) + 2 H2O in the periplasm. Ferroxidase (EC 1.16.3.1), encoded by cueO [ECB_00122].
- ATP [cytosol] + Iron (Fe3+) [periplasm] + H2O [cytosol] → ADP [cytosol] + Iron (Fe3+) [cytosol] + H+ [cytosol] + Phosphate [cytosol]. Iron (III) transport via ABC system (periplasm to cytoplasm) (EC 3.6.3.30), no gene assigned.
- 2 Aerobactin + Reduced FMN → 2 Aerobactin minus Fe3 + 2 Fe2+ + FMN + 2 H+ in the cytosol. Aerobactin reductase, no gene assigned.
- 2 Aerobactin + Reduced riboflavin → 2 Aerobactin minus Fe3 + 2 Fe2+ + 2 H+ + Riboflavin in the cytosol. Aerobactin reductase, no gene assigned.
- Aerobactin minus Fe3 + Iron (Fe3+) → Aerobactin in the extracellular space. Aerobactin Fe-loading reaction (spontaneous), spontaneous (no gene).
- Calcium [cytosol] + H+ [periplasm] → Calcium [periplasm] + H+ [cytosol]. Calcium (Ca+2) transport out via proton antiport (periplasm), encoded by chaA [ECB_01194].
- Calcium [cytosol] + Sodium [periplasm] ⇌ Calcium [periplasm] + Sodium [cytosol]. Calcium / sodium antiporter (1:1), encoded by yrbG [ECB_03061].
- 2 Coprogen + FADH2 → 2 Coprogen unloaded (no Fe(III)) + FAD + 2 Fe2+ + 2 H+ in the cytosol. Coprogen(Fe(III)) reductase, no gene assigned.
- Coprogen unloaded (no Fe(III)) [cytosol] + H+ [periplasm] → Coprogen unloaded (no Fe(III)) [periplasm] + H+ [cytosol]. Coprogen unloaded secretion, no gene assigned.
- Coprogen unloaded (no Fe(III)) [periplasm] + H+ [periplasm] → Coprogen unloaded (no Fe(III)) [extracellular space] + H+ [cytosol]. Coprogen unloaded secretion (extracellular), no gene assigned.
- Coprogen unloaded (no Fe(III)) + Iron (Fe3+) → Coprogen in the extracellular space. Coprogen Fe-loading reaction (spontaneaous), spontaneous (no gene).
- 2 Coprogen + Reduced FMN → 2 Coprogen unloaded (no Fe(III)) + 2 Fe2+ + FMN + 2 H+ in the cytosol. Coprogen(Fe(III)) reductase, no gene assigned.
- 2 Coprogen + Reduced riboflavin → 2 Coprogen unloaded (no Fe(III)) + 2 Fe2+ + 2 H+ + Riboflavin in the cytosol. Coprogen(Fe(III)) reductase, no gene assigned.
- 2 Chloride [periplasm] + H+ [cytosol] → 2 Chloride [cytosol] + H+ [periplasm]. Chloride transport out via proton antiport (2:1) (periplasm), encoded by yadQ [ECB_00154] or ynfJ [ECB_01561].
- Hydrogen cyanide + Thiosulfate → H+ + Sulfite + Thiocyanate in the periplasm. Cyanide sulfurtransferase (periplasmic) (EC 2.8.1.1), encoded by pspE [ECB_01285].
- ATP [cytosol] + Cu+ [cytosol] + H2O [cytosol] → ADP [cytosol] + Cu+ [periplasm] + H+ [cytosol] + Phosphate [cytosol]. Copper (Cu +1) ABC transporter (periplasm) (EC 3.6.3.54), encoded by copA [ECB_00435].
- 4 Cu+ + 4 H+ + O2 → 4 Copper + 2 H2O in the periplasm. Cuprous Oxidase (Cu+1) (EC 1.16.3), encoded by cueO [ECB_00122].
- Copper [periplasm] → Copper [cytosol]. Copper transport in via permease (no H+), encoded by ygiE [ECB_02912].
- ATP [cytosol] + Copper [cytosol] + H2O [cytosol] → ADP [cytosol] + Copper [periplasm] + H+ [cytosol] + Phosphate [cytosol]. Copper (Cu+2) ABC transporter (periplasm) (EC 3.6.3.4), encoded by zntA [ECB_03318].
- Reduced FMN + Isethionic acid + O2 → FMN + Glycolaldehyde + H2O + H+ + Sulfite in the cytosol. FMNH2-dependent monooxygenase (EC 1.14.14.5), encoded by ssuD [ECB_00939].
- Reduced FMN + Methanesulfonate + O2 → Formaldehyde + FMN + H2O + H+ + Sulfite in the cytosol. FMNH2-dependent monooxygenase (methanesulfonate) (EC 1.14.14.34, 1.14.14.5), encoded by ssuD [ECB_00939].
- Ethanesulfonate + Reduced FMN + O2 → Acetaldehyde + FMN + H2O + H+ + Sulfite in the cytosol. FMNH2-dependent monooxygenase (ethanesulfonate), encoded by ssuD [ECB_00939].
- Butanesulfonate + Reduced FMN + O2 → Butanal + FMN + H2O + H+ + Sulfite in the cytosol. FMNH2-dependent monooxygenase (butanesulfonate) (EC 1.14.14.5), encoded by ssuD [ECB_00939].
- Reduced FMN + O2 + Sulfoacetate → FMN + Glyoxylate + H2O + H+ + Sulfite in the cytosol. FMNH2-dependent monooxygenase (sulfoacetate), encoded by ssuD [ECB_00939].
- ATP [cytosol] + Fe(III)dicitrate [periplasm] + H2O [cytosol] → ADP [cytosol] + 2 Citrate [cytosol] + Iron (Fe3+) [cytosol] + H+ [cytosol] + Phosphate [cytosol]. Iron transport from ferric-dicitrate via ABC system (periplasm), encoded by fecB [ECB_04156] and fecC [ECB_04155] and fecD [ECB_04154] and fecE [ECB_04153].
- ATP [cytosol] + Fe-enterobactin [periplasm] + H2O [cytosol] → ADP [cytosol] + Fe-enterobactin [cytosol] + H+ [cytosol] + Phosphate [cytosol]. Fe-enterobactin transport via ABC system (periplasm) (EC 3.6.3.34), encoded by fepB [ECB_00559] and fepC [ECB_00555] and fepD [ECB_00557] and fepG [ECB_00556].
- Fe-enterobactin + 3 H2O → 3 2,3-dihydroxybenzoylserine + Iron (Fe3+) + 3 H+ in the cytosol. Enterochelin Esterase (Fe containing), encoded by fes [ECB_00551].
- FADH2 + 2 Fe-enterobactin → 2 Enterochelin + FAD + 2 Fe2+ + 2 H+ in the cytosol. Fe-enterobactin reduction (Fe(III)-unloading), no gene assigned.
- Enterochelin + 3 H2O → 3 2,3-dihydroxybenzoylserine + 3 H+ in the cytosol. Enterochelin Esterase (EC 3.1.1), encoded by fes [ECB_00551].
- Enterochelin + H2O → 2-3-dihydroxybenzoylserine trimer in the cytosol. Enterobactin hydrolase, encoded by fes [ECB_00551].
- 2 Fe-enterobactin + Reduced FMN → 2 Enterochelin + 2 Fe2+ + FMN + 2 H+ in the cytosol. Fe-enterobactin reduction (Fe(III)-unloading), no gene assigned.
- 2 Fe-enterobactin + Reduced riboflavin → 2 Enterochelin + 2 Fe2+ + 2 H+ + Riboflavin in the cytosol. Fe-enterobactin reduction (Fe(III)-unloading), no gene assigned.
- ATP [cytosol] + Ferric 2,3-dihydroxybenzoylserine [periplasm] + H2O [cytosol] → ADP [cytosol] + Ferric 2,3-dihydroxybenzoylserine [cytosol] + H+ [cytosol] + Phosphate [cytosol]. Ferric 2,3-dihydroxybenzoylserine transport via ABC system (periplasm), encoded by fepB [ECB_00559] and fepC [ECB_00555] and fepD [ECB_00557] and fepG [ECB_00556].
- Ferric 2,3-dihydroxybenzoylserine → 2,3-dihydroxybenzoylserine + Iron (Fe3+) in the cytosol. Release of Fe(III) from ferric 2,3-dihydroxybenzoylserine, no gene assigned.
- Enterochelin [periplasm] + H+ [periplasm] → Enterochelin [extracellular space] + H+ [cytosol]. Enterochelin transport (secretion periplasm), encoded by tolC [ECB_02907].
- Enterochelin + Iron (Fe3+) → Fe-enterobactin in the extracellular space. Enterobactin Fe(III) binding (spontaneous), spontaneous (no gene).
- ATP [cytosol] + Fe(III)hydroxamate [periplasm] + H2O [cytosol] → ADP [cytosol] + Fe(III)hydroxamate [cytosol] + H+ [cytosol] + Phosphate [cytosol]. Ferric-dicitrate transport via ABC system (periplasm), encoded by fhuB [ECB_00152] and fhuC [ECB_00150] and fhuD [ECB_00151].
- FADH2 + 2 Fe(III)hydroxamate → FAD + 2 Fe2+ + 2 Fe(III)hydoxamate, unloaded + 2 H+ in the cytosol. Fe(III)hydroxamate reductase, no gene assigned.
- Fe(III)hydoxamate, unloaded [cytosol] + H+ [periplasm] → Fe(III)hydoxamate, unloaded [periplasm] + H+ [cytosol]. Fe(III)hydroxamate unloaded secretion, no gene assigned.
- Fe(III)hydoxamate, unloaded [periplasm] + H+ [periplasm] → Fe(III)hydoxamate, unloaded [extracellular space] + H+ [cytosol]. Fe(III)hydroxamate unloaded secretion (extracellular), no gene assigned.
- Iron (Fe3+) + Fe(III)hydoxamate, unloaded → Fe(III)hydroxamate in the extracellular space. Fe(III) hydroxamate Fe-loading reaction (spontaneaous), spontaneous (no gene).
- 2 Fe(III)hydroxamate + Reduced FMN → 2 Fe2+ + 2 Fe(III)hydoxamate, unloaded + FMN + 2 H+ in the cytosol. Fe(III)hydroxamate reductase, no gene assigned.
- 2 Fe(III)hydroxamate + Reduced riboflavin → 2 Fe2+ + 2 Fe(III)hydoxamate, unloaded + 2 H+ + Riboflavin in the cytosol. Fe(III)hydroxamate reductase, no gene assigned.
- ATP [cytosol] + Generic ferrioxamine-Fe-III [periplasm] + H2O [cytosol] → ADP [cytosol] + Generic ferrioxamine-Fe-III [cytosol] + H+ [cytosol] + Phosphate [cytosol]. Ferroxamine transport via ABC system (periplasm), encoded by fhuB [ECB_00152] and fhuC [ECB_00150] and fhuD [ECB_00151].
- FADH2 + 2 Generic ferrioxamine-Fe-III → FAD + 2 Fe2+ + 2 Ferroxamine minus Fe(3) + 2 H+ in the cytosol. Ferroxamine reductase, encoded by fhuF [ECB_04244].
- Ferroxamine minus Fe(3) [cytosol] + H+ [periplasm] → Ferroxamine minus Fe(3) [periplasm] + H+ [cytosol]. Ferroxamine (minus Fe3) secretion (to periplasm), no gene assigned.
- Ferroxamine minus Fe(3) [periplasm] + H+ [periplasm] → Ferroxamine minus Fe(3) [extracellular space] + H+ [cytosol]. Ferroxamine (minus Fe3) secretion (to extracellular), no gene assigned.
- Iron (Fe3+) + Ferroxamine minus Fe(3) → Generic ferrioxamine-Fe-III in the extracellular space. Ferroxamine Fe3-loading reaction (spontaneous), spontaneous (no gene).
- 2 Generic ferrioxamine-Fe-III + Reduced FMN → 2 Fe2+ + 2 Ferroxamine minus Fe(3) + FMN + 2 H+ in the cytosol. Ferroxamine reductase, encoded by fhuF [ECB_04244].
- 2 Generic ferrioxamine-Fe-III + Reduced riboflavin → 2 Fe2+ + 2 Ferroxamine minus Fe(3) + 2 H+ + Riboflavin in the cytosol. Ferroxamine reductase, encoded by fhuF [ECB_04244].
- ATP [cytosol] + Ferrichrome [periplasm] + H2O [cytosol] → ADP [cytosol] + Ferrichrome [cytosol] + H+ [cytosol] + Phosphate [cytosol]. Ferrichrome transport via ABC system (periplasm) (EC 3.6.3.34), encoded by fhuB [ECB_00152] and fhuC [ECB_00150] and fhuD [ECB_00151].
- FADH2 + 2 Ferrichrome → FAD + 2 Fe2+ + 2 Ferrichrome minus Fe(III) + 2 H+ in the cytosol. Ferrichrome reductase, no gene assigned.
- Ferrichrome minus Fe(III) [cytosol] + H+ [periplasm] → Ferrichrome minus Fe(III) [periplasm] + H+ [cytosol]. Ferrichrome (minus Fe) secretion (to periplasm), no gene assigned.
- Ferrichrome minus Fe(III) [periplasm] + H+ [periplasm] → Ferrichrome minus Fe(III) [extracellular space] + H+ [cytosol]. Ferrichrome (minus Fe) secretion (to extracellular), no gene assigned.
- Iron (Fe3+) + Ferrichrome minus Fe(III) → Ferrichrome in the extracellular space. Ferrichrome Fe(III)-loading reaction (spontaneous), spontaneous (no gene).
- 2 Ferrichrome + Reduced FMN → 2 Fe2+ + 2 Ferrichrome minus Fe(III) + FMN + 2 H+ in the cytosol. Ferrichrome reductase, no gene assigned.
- 2 Ferrichrome + Reduced riboflavin → 2 Fe2+ + 2 Ferrichrome minus Fe(III) + 2 H+ + Riboflavin in the cytosol. Ferrichrome reductase, no gene assigned.
- Hydrogen sulfide + 2 O2 → 2 H+ + Sulfate in the cytosol. Hydrogen sulfide oxidation, no gene assigned.
- ATP [cytosol] + H2O [cytosol] + Mercury charged 2 [cytosol] → ADP [cytosol] + H+ [cytosol] + Mercury charged 2 [periplasm] + Phosphate [cytosol]. Mercury (Hg+2) ABC transporter (periplasm), encoded by zntA [ECB_03318].
- H+ [periplasm] + Mercury charged 2 [cytosol] → H+ [cytosol] + Mercury charged 2 [periplasm]. Mercury (Hg+2) transport out via proton antiport (periplasm), encoded by fieF [ECB_03800].
- 2 H+ [cytosol] + Magnesium [periplasm] ⇌ 2 H+ [periplasm] + Magnesium [cytosol]. Magnesium (Mg+2) transport in/out via proton antiport (periplasm), no gene assigned.
- Magnesium [periplasm] → Magnesium [cytosol]. Magnesium (+2) transport in via diffusion, encoded by corA [ECB_03692].
- ATP [cytosol] + H2O [cytosol] + Magnesium [periplasm] → ADP [cytosol] + H+ [cytosol] + Magnesium [cytosol] + Phosphate [cytosol]. Magnesium (Mg+2) ABC transporter (ubtake, periplasm) (EC 3.6.3.2), encoded by mgtA [ECB_04110].
- ATP [cytosol] + H2O [cytosol] + Molybdate [periplasm] → ADP [cytosol] + H+ [cytosol] + Molybdate [cytosol] + Phosphate [cytosol]. Molybdate transport via ABC system (periplasm) (EC 3.6.3.29), encoded by (modA [ECB_00716] and modB [ECB_00717] and modC [ECB_00718]) or (cysA [ECB_02322] and cysU [ECB_02324] and cysW [ECB_02323] and sbp [ECB_03802]) or (cysA [ECB_02322] and cysP [ECB_02325] and cysU [ECB_02324] and cysW [ECB_02323]).
- Nitrous oxide [periplasm] ⇌ Nitrous oxide [cytosol]. Nitrious oxide transport (diffusion), spontaneous (no gene).
- 3 H+ [periplasm] + 2 Sodium [cytosol] → 3 H+ [cytosol] + 2 Sodium [periplasm]. Sodium proton antiporter (H:NA is 1.5) (periplasm), encoded by nhaB [ECB_01161].
- 2 H+ [periplasm] + Sodium [cytosol] → 2 H+ [cytosol] + Sodium [periplasm]. Sodium proton antiporter (H:NA is 2) (periplasm), encoded by nhaA [ECB_00018].
- H+ [periplasm] + Sodium [cytosol] → H+ [cytosol] + Sodium [periplasm]. Sodium transport out via proton antiport (cytoplasm to periplasm), encoded by cmr [ECB_00809] or chaA [ECB_01194].
- Nitric oxide [periplasm] ⇌ Nitric oxide [cytosol]. NO transport (diffusion), spontaneous (no gene).
- Ammonium [periplasm] ⇌ Ammonium [cytosol]. Ammonia reversible transport (periplasm), encoded by amtB [ECB_00403] (can also be spontaneous).
- O2 [periplasm] ⇌ O2 [cytosol]. O2 transport via diffusion (periplasm), spontaneous (no gene).
- H+ [periplasm] + Phosphate [periplasm] ⇌ H+ [cytosol] + Phosphate [cytosol]. Phosphate reversible transport via symport (periplasm), encoded by pitB [ECB_02863].
- ATP [cytosol] + H2O [cytosol] + Phosphate [periplasm] → ADP [cytosol] + H+ [cytosol] + 2 Phosphate [cytosol]. Phosphate transport via ABC system (uptake, periplasm) (EC 3.6.3.27), encoded by pstA [ECB_03610] and pstB [ECB_03609] and pstC [ECB_03611] and pstS [ECB_03612].
- 2 H+ [periplasm] + Selenate [periplasm] → 2 H+ [cytosol] + Selenate [cytosol]. Selenate transport via proton symport (periplasm), encoded by cysA [ECB_02322] and cysP [ECB_02325] and cysU [ECB_02324] and cysW [ECB_02323].
- Menaquinol 8 + Selenate → H2O + Menaquinone 8 + Selenite in the cytosol. Selenate reductase, encoded by ynfE [ECB_01556] and ynfF [ECB_01557] and ynfG [ECB_01558] and ynfH [ECB_01559].
- 4 Reduced glutathione + 2 H+ + Selenite → Selenodiglutathione + Oxidized glutathione + 3 H2O in the cytosol. Selenate glutathione reductase, no gene assigned.
- Selenodiglutathione + H+ + NADPH → Glutathiolselenolate + Reduced glutathione + NADP+ in the cytosol. Selenate glutathione reductase II, no gene assigned.
- Glutathiolselenolate + NADPH → Reduced glutathione + NADP+ + Selenide in the cytosol. Selenate glutathione reductase III, no gene assigned.
- Arsenate + 2 Reduced glutathione → Arsenite + Oxidized glutathione + H2O in the cytosol. Arsenate reductase (EC 1.20.4.1), encoded by arsC [ECB_03352] and grxB [ECB_01060].
- ATP [cytosol] + H2O [cytosol] + Sulfate [periplasm] → ADP [cytosol] + H+ [cytosol] + Phosphate [cytosol] + Sulfate [cytosol]. Sulfate transport via ABC system (periplasm) (EC 3.6.3.25), encoded by (cysA [ECB_02322] and cysP [ECB_02325] and cysU [ECB_02324] and cysW [ECB_02323]) or (modA [ECB_00716] and modB [ECB_00717] and modC [ECB_00718]) or (cysA [ECB_02322] and cysU [ECB_02324] and cysW [ECB_02323] and sbp [ECB_03802]).
- H+ [periplasm] + Selenite [periplasm] → H+ [cytosol] + Selenite [cytosol]. Selenite transport via proton symport (periplasm), encoded by cysA [ECB_02322] and cysP [ECB_02325] and cysU [ECB_02324] and cysW [ECB_02323].
- Sulfur dioxide [periplasm] ⇌ Sulfur dioxide [cytosol]. SO2 transport via diffusion (periplasm), spontaneous (no gene).
- H+ [periplasm] + Sulfate [periplasm] → H+ [cytosol] + Sulfate [cytosol]. Sulfate transport in via proton symport (periplasm to cytoplasm), encoded by ychM [ECB_01181].
- ATP [cytosol] + H2O [cytosol] + Thiosulfate [periplasm] → ADP [cytosol] + H+ [cytosol] + Phosphate [cytosol] + Thiosulfate [cytosol]. Thiosulfate transport via ABC system (periplasm) (EC 3.6.3.25), encoded by (cysA [ECB_02322] and cysP [ECB_02325] and cysU [ECB_02324] and cysW [ECB_02323]) or (cysA [ECB_02322] and cysU [ECB_02324] and cysW [ECB_02323] and sbp [ECB_03802]).
- ATP [cytosol] + H2O [cytosol] + Tungstate [periplasm] → ADP [cytosol] + H+ [cytosol] + Phosphate [cytosol] + Tungstate [cytosol]. Tungstate transport via ABC system (periplasm) (EC 3.6.3.55), encoded by modA [ECB_00716] and modB [ECB_00717] and modC [ECB_00718].
- ATP [cytosol] + H2O [cytosol] + Salmochelin-S4-Fe-III [periplasm] → ADP [cytosol] + H+ [cytosol] + Phosphate [cytosol] + Salmochelin-S4-Fe-III [cytosol]. Salmochelin S4 Fe III transport via ABC system periplasm, encoded by fepB [ECB_00559] and fepC [ECB_00555] and fepD [ECB_00557] and fepG [ECB_00556].
- Iron (Fe3+) + Salmochelin-S4 → Salmochelin-S4-Fe-III in the extracellular space. Salmochelin S4 Fe III binding spontaneous, spontaneous (no gene).
- ATP [cytosol] + H2O [cytosol] + Salmochelin-S2-Fe-III [periplasm] → ADP [cytosol] + H+ [cytosol] + Phosphate [cytosol] + Salmochelin-S2-Fe-III [cytosol]. Salmochelin s2 Fe III transport via ABC system periplasm, encoded by fepB [ECB_00559] and fepC [ECB_00555] and fepD [ECB_00557] and fepG [ECB_00556].
- Iron (Fe3+) + Salmochelin-S2 → Salmochelin-S2-Fe-III in the extracellular space. Salmochelin s2 Fe III sequestration, spontaneous (no gene).
- ATP [cytosol] + Cadmium [cytosol] + H2O [cytosol] → ADP [cytosol] + Cadmium [periplasm] + H+ [cytosol] + Phosphate [cytosol]. Cadmium (Cd+2) ABC transporter (periplasm) (EC 3.6.3.46, 3.6.3.3), encoded by zntA [ECB_03318].
- Cadmium [periplasm] → Cadmium [cytosol]. Cadmium (+2) transport in via permease (no H+), encoded by ygiE [ECB_02912].
- Cadmium [cytosol] + H+ [periplasm] → Cadmium [periplasm] + H+ [cytosol]. Cadmium (Cd+2) transport out via proton antiport (periplasm), encoded by fieF [ECB_03800] or ybgR [ECB_00705].
- ATP [cytosol] + Co2+ [cytosol] + H2O [cytosol] → ADP [cytosol] + Co2+ [periplasm] + H+ [cytosol] + Phosphate [cytosol]. Cobalt (Co+2) ABC transporter (periplasm), encoded by zntA [ECB_03318].
- Co2+ [periplasm] → Co2+ [cytosol]. Cobalt transport in via permease (no H+), encoded by ygiE [ECB_02912] or corA [ECB_03692].
- Co2+ [cytosol] + H+ [periplasm] → Co2+ [periplasm] + H+ [cytosol]. Cobalt (Co+2) transport out via proton antiport (periplasm), encoded by ybgR [ECB_00705] or fieF [ECB_03800].
- ATP [cytosol] + H2O [cytosol] + Potassium [periplasm] → ADP [cytosol] + H+ [cytosol] + Potassium [cytosol] + Phosphate [cytosol]. Potassium ABC transporter (periplasm) (EC 3.6.3.10, 3.6.3.12), encoded by kdpA [ECB_00655] and kdpB [ECB_00654] and kdpC [ECB_00653].
- H+ [periplasm] + Potassium [cytosol] → H+ [cytosol] + Potassium [periplasm]. Potassium transport out via proton antiport (periplasm), encoded by chaA [ECB_01194] or cmr [ECB_00809] or kefB [ECB_03201] or kefC [ECB_00051].
- H+ [periplasm] + Potassium [periplasm] → H+ [cytosol] + Potassium [cytosol]. Potassium transport in via proton symport (periplasm), encoded by (sapD [ECB_01268] and trkA [ECB_03140] and trkH [ECB_03740]) or kch [ECB_01224] or (sapD [ECB_01268] and trkA [ECB_03140] and trkG [ECB_01339]) or kup [ECB_03631].
- H+ [periplasm] + Manganese [cytosol] → H+ [cytosol] + Manganese [periplasm]. Manganese (Mn+2) transport out via proton antiport (periplasm), encoded by fieF [ECB_03800] or ybgR [ECB_00705].
- Manganese [periplasm] → Manganese [cytosol]. Manganese transport in via permease (no H+), encoded by ygiE [ECB_02912].
- ATP [cytosol] + H2O [cytosol] + Nickel [cytosol] → ADP [cytosol] + H+ [cytosol] + Nickel [periplasm] + Phosphate [cytosol]. Nickle (Ni+2) ABC transporter (periplasm) (EC 3.6.3.24), encoded by zntA [ECB_03318].
- Nickel [periplasm] → Nickel [cytosol]. Nickel (+2) transport in via permease (no H+), encoded by corA [ECB_03692].
- H+ [periplasm] + Nickel [cytosol] → H+ [cytosol] + Nickel [periplasm]. Nickle (Ni+2) transport out via proton antiport (periplasm), encoded by fieF [ECB_03800] or ybgR [ECB_00705].
- ATP [cytosol] + H2O [cytosol] + Nickel [periplasm] → ADP [cytosol] + H+ [cytosol] + Nickel [cytosol] + Phosphate [cytosol]. Nickel transport via ABC system (uptake, periplasm) (EC 3.6.3.24), encoded by (nikA [ECB_03325] and nikB [ECB_03326] and nikC [ECB_03327] and nikD [ECB_03328] and nikE [ECB_03329]) or mgtA [ECB_04110].
- H+ [periplasm] + Nitrite [periplasm] ⇌ H+ [cytosol] + Nitrite [cytosol]. Nitrite transport in via proton symport, reversible (periplasm), encoded by nirC [ECB_03218] or narK [ECB_01201].
- Nitrite [cytosol] + Nitrate [periplasm] → Nitrite [periplasm] + Nitrate [cytosol]. Nitrate transport in via nitrite antiport (periplasm), encoded by narK [ECB_01201].
- ATP [cytosol] + H2O [cytosol] + Zinc [cytosol] → ADP [cytosol] + H+ [cytosol] + Phosphate [cytosol] + Zinc [periplasm]. Zinc (Zn+2) ABC transporter, efflux (periplasm) (EC 3.6.3.5), encoded by zntA [ECB_03318].
- Zinc [periplasm] → Zinc [cytosol]. Zinc transport in via permease (no H+), encoded by ygiE [ECB_02912].
- H+ [periplasm] + Zinc [cytosol] → H+ [cytosol] + Zinc [periplasm]. Zinc (Zn+2) transport out via proton antiport (periplasm), encoded by fieF [ECB_03800] or ybgR [ECB_00705].
- ATP [cytosol] + H2O [cytosol] + Zinc [periplasm] → ADP [cytosol] + H+ [cytosol] + Phosphate [cytosol] + Zinc [cytosol]. Zinc (Zn+2) transport via ABC system (periplasm) (EC 3.6.3.5), encoded by znuA [ECB_01828] and znuB [ECB_01830] and znuC [ECB_01829].